Target: BAG4
Organism: Homo sapiens
Identifier: O95429
Protein name: BAG family molecular chaperone regulator 4

Regulation collected from pathway and interaction resources:
Signalling regulators without a cited paper, each inhibits BAG4: TNF [Wang]
AR (Androgen receptor) regulates transcription of BAG4 [HTRIdb; PMID 20610535]
DNMT1 (DNA (cytosine-5)-methyltransferase 1) induces transcription of BAG4 [SIGNOR; PMID 18413740]
DNMT3B (DNA (cytosine-5)-methyltransferase 3B) induces transcription of BAG4 [SIGNOR; PMID 18413740]
hsa-miR-26a-5p targets the mRNA of BAG4 [miRTarBase; PMID 23190898]
Binding partners, no direction known: ALG13 [HINT, HuRI; PMID 34133714]; APOBEC1 [HPRD, Lit-BM-17; PMID 14559896]; C3orf38 [HINT, HuRI, IntAct; PMID 33961781, 32296183]; DCP1A [HINT, IntAct, Lit-BM-17; PMID 26496610, 33961781, 25036637, 24778252]; DCP1B [HINT, IntAct, Lit-BM-17; PMID 33961781, 25036637, 24778252]; DNAJC7 [HINT, IntAct, Lit-BM-17; PMID 35271311, 25036637]; FTH1 [HuRI, IntAct; PMID 32296183]; HSPA1A [HPRD, HuRI, SPIKE; PMID 11527400, 11909948, 16713569]; HSPA1B [HINT, HuRI; PMID 34133714]; HSPA1L [HuRI, IntAct; PMID 32296183]; HSPA2 [HuRI, IntAct, Lit-BM-17; PMID 25036637, 32296183]; HSPA8 [HINT, HuRI, IntAct; PMID 11909948, 29568061, 32296183]; MADD [Cui2007, Wang]; RAMAC [HuRI, IntAct; PMID 32296183]; SMAD3 [Cui2007, Wang]; SMAD4 [Cui2007, Wang]; SNRPB [HINT, HuRI; PMID 34133714]; SNRPC [HINT, HuRI; PMID 34133714]; STAMBPL1 [Cui2007, Wang]; STAT5A [Cui2007, Wang]; TBC1D7 [HuRI, IntAct; PMID 27107012, 32296183]; UNKL [HINT, HuRI; PMID 34133714]

Intercellular roles and location: intracellular
SIGNOR pathways: TNF-alpha Signaling
NetPath pathways: Tumor necrosis factor (TNF) alpha